preTA
Escherichia coli K-12 MG1655, RegulonDB 14.5

Location: 2234033-2236500, forward strand
Promoter sequences: the transcription start is the capital letter

Genes in order:
1. preT (b2146): dihydropyrimidine dehydrogenase (NAD+) subunit PreT
2. preA (b2147): dihydropyrimidine dehydrogenase (NAD+) subunit PreA

Transcription units:
- preT, preA, from promoter preTp (sigma70), start -44 from preT, sequence atcttttcacagtttaaattcccccgcacgcttagccttaatatcagtacattattatttActaaacgctcgccttaatta; activated by CRP-cyclic-AMP. Weak evidence, PMID 18482579.
